MNXR157105: Exchange of Sphingomyelin (D18:1/16:0)

Reaction: Sm (D18:1/16:0), Sphingomyelin (MNXM744890) [side 1] = Sm (D18:1/16:0), Sphingomyelin (MNXM744890) [side 2]
Mass and charge balanced. Transport between compartments.
Compounds:
- Sm (D18:1/16:0), Sphingomyelin (MNXM744890; biggM:sphmyln18116_hs), C39H80N2O6P, charge 1, SMILES CCCCCCCCCCCCC/C=C/C(O)C(COP(=O)(O)OCC[N+](C)(C)C)NC(=O)CCCCCCCCCCCCCCC

The same reaction in each source database:
- BiGG EX_sphmyln18116_hs_e (Exchange of Sphingomyelin (D18:1/16:0)): Sm (D18:1/16:0), Sphingomyelin [model boundary] = Sm (D18:1/16:0), Sphingomyelin [extracellular]
- BiGG SPHMYLN18116_hs_SECt (Transport of Sphingomyelin (D18:1/16:0)): Sm (D18:1/16:0), Sphingomyelin [extracellular] = Sm (D18:1/16:0), Sphingomyelin [cytosol]
